MNXR105602: Amino Acid-Polyamine-Organocation (APC)

Reaction: L-valine (MNXM199) [side 1] + L-homoserine (MNXM353) [side 2] = L-valine (MNXM199) [side 2] + L-homoserine (MNXM353) [side 1]
Mass and charge balanced. Transport between compartments.
Compounds:
- L-valine (MNXM199; chebi:57762), C5H11NO2, charge 0, SMILES CC(C)[C@H]([NH3+])C(=O)[O-]
- L-homoserine (MNXM353; chebi:57476), C4H9NO3, charge 0, SMILES [NH3+][C@@H](CCO)C(=O)[O-]
EC numbers: 2.A.3.8.1

The same reaction in each source database:
- BiGG r1658 (Amino Acid-Polyamine-Organocation (APC)): L-Valine [cytosol] + L-Homoserine [extracellular] = L-Homoserine [cytosol] + L-Valine [extracellular]
- VMH r1658: L-homoserine [cytosol] + L-valine [extracellular] => L-homoserine [extracellular] + L-valine [cytosol]
